# glutathionyl-hydroquinone reductase
EC 1.8.5.7
Class: Oxidoreductases > Acting on a sulfur group of donors > With a quinone or similar compound as acceptor
Systematic name: 2-(glutathione-S-yl)-hydroquinone:glutathione oxidoreductase
Also called: pcpF (gene name); yqjG (gene name)

[Reaction]
* glutathione + 2-(glutathione-S-yl)-hydroquinone = glutathione disulfide + hydroquinone

[Reactions in KEGG]
* 2-(Glutathione-S-yl)-hydroquinone + Glutathione <=> Glutathione disulfide + Hydroquinone (R11659)

[Substrates]
* glutathione; 2-(glutathione-S-yl)-hydroquinone

[Products]
* glutathione disulfide; hydroquinone

[Comment]
* This type of enzymes, which are found in bacteria, halobacteria, fungi, and plants, catalyse the glutathione-dependent reduction of glutathionyl-hydroquinones. The enzyme from the bacterium Sphingobium chlorophenolicum can act on halogenated substrates such as 2,6-dichloro-3-(glutathione-S-yl)-hydroquinone and 2,3,5-trichloro-6-(glutathione-S-yl)-hydroquinone. Substrates for these enzymes are often formed spontaneously by interaction of benzoquinones with glutathione.

[Orthologs]
* glutathionyl-hydroquinone reductase (ECM4, yqjG, K07393): budding yeast ECM4; Arabidopsis AT4G19880, AT5G44000, AT5G44990, AT5G45020; E. coli yqjG

[History]
* EC 1.8.5.7 created 2017

[References]
* Huang Y et al. Maintenance role of a glutathionyl-hydroquinone lyase (PcpF) in pentachlorophenol degradation by Sphingobium chlorophenolicum ATCC 39723. J Bacteriol 190:7595-600 (2008) PMID:18820023
* Xun L et al. S-Glutathionyl-(chloro)hydroquinone reductases: a novel class of glutathione transferases. Biochem J 428:419-27 (2010) PMID:20388120
* Lam LK et al. Reduction of benzoquinones to hydroquinones via spontaneous reaction with glutathione and enzymatic reaction by S-glutathionyl-hydroquinone reductases. Biochemistry 51:5014-21 (2012) PMID:22686328
* Green AR et al. Structural understanding of the glutathione-dependent reduction mechanism of glutathionyl-hydroquinone reductases. J Biol Chem 287:35838-48 (2012) PMID:22955277
